Biosynthesis of 6-anteisoheptadecyl-4-O-dihydrogeranyl-2-methoxyhydroquinone, 6-isoheptadecyl-4-O-dihydrogeranyl-2-methoxyhydroquinone, 6-isopalmityl-4-O-geranyl-2-methoxyhydroquinone, 6-palmityl-4-O-geranyl-2-methoxyhydroquinone and 6 more in Actinoplanes missouriensis 431

Organism: Actinoplanes missouriensis 431 (NCBI taxon 512565)
Biosynthetic class: PKS, Type III (ketide length 4)
Locus: AP012319.1, positions 8379670-8386219
Annotation: completeness unknown, quality questionable.

Compounds
- 6-anteisoheptadecyl-4-O-dihydrogeranyl-2-methoxyhydroquinone: C33H58O3, 502.4386 Da; class Alkylresorcinol/phloroglucinol polyketide, Monoterpenoid; SMILES OC1=C(CCCCCCCCCCCCC(C)CC)C=C(OCCC(CC/C=C(C)/C)C)C=C1OC; structure evidence: NMR [doi:10.1002/cbic.201000628]
- 6-isoheptadecyl-4-O-dihydrogeranyl-2-methoxyhydroquinone: C33H58O3, 502.4386 Da; class Alkylresorcinol/phloroglucinol polyketide, Monoterpenoid; SMILES OC1=C(CCCCCCCCCCCCCC(C)C)C=C(OCCC(CC/C=C(C)/C)C)C=C1OC; structure evidence: NMR [doi:10.1002/cbic.201000628]
- 6-isopalmityl-4-O-geranyl-2-methoxyhydroquinone: C32H54O3, 486.4073 Da; class Alkylresorcinol/phloroglucinol polyketide, Monoterpenoid; SMILES OC1=C(CCCCCCCCCCCCC(C)C)C=C(OC/C=C(CC/C=C(C)/C)\C)C=C1OC; structure evidence: NMR [doi:10.1002/cbic.201000628]
- 6-palmityl-4-O-geranyl-2-methoxyhydroquinone: C32H54O3, 486.4073 Da; class Alkylresorcinol/phloroglucinol polyketide, Monoterpenoid; SMILES OC1=C(CCCCCCCCCCCCCCC)C=C(OC/C=C(CC/C=C(C)/C)\C)C=C1OC; structure evidence: NMR [doi:10.1002/cbic.201000628]
- 6-anteisoheptadecyl-4-O-geranyl-2-methoxyhydroquinone: C33H56O3, 500.4229 Da; class Alkylresorcinol/phloroglucinol polyketide, Monoterpenoid; SMILES OC1=C(CCCCCCCCCCCCC(C)CC)C=C(OC/C=C(CC/C=C(C)/C)\C)C=C1OC; structure evidence: NMR [doi:10.1002/cbic.201000628]
- 6-isoheptadecyl-4-O-geranyl-2-methoxyhydroquinone: C33H56O3, 500.4229 Da; class Alkylresorcinol/phloroglucinol polyketide, Monoterpenoid; SMILES OC1=C(CCCCCCCCCCCCCC(C)C)C=C(OC/C=C(CC/C=C(C)/C)\C)C=C1OC; structure evidence: NMR [doi:10.1002/cbic.201000628]
- 6-isopalmityl-4-O-dihydrofarnesyl-2-methoxyhydroquinone: C37H64O3, 556.4855 Da; class Alkylresorcinol/phloroglucinol polyketide, Sesquiterpenoid; SMILES OC1=C(CCCCCCCCCCCCC(C)C)C=C(OC/C=C(CCCC(CC/C=C(C)/C)C)\C)C=C1OC; structure evidence: NMR [doi:10.1002/cbic.201000628]
- 6-palmityl-4-O-dihydrofarnesyl-2-methoxyhydroquinone: C37H64O3, 556.4855 Da; class Alkylresorcinol/phloroglucinol polyketide, Sesquiterpenoid; SMILES OC1=C(CCCCCCCCCCCCCCC)C=C(OC/C=C(CCCC(CC/C=C(C)/C)C)\C)C=C1OC; structure evidence: NMR [doi:10.1002/cbic.201000628]
- 6-anteisoheptadecyl-4-O-dihydrofarnesyl-2-methoxyhydroquinone: C38H66O3, 570.5012 Da; class Alkylresorcinol/phloroglucinol polyketide, Sesquiterpenoid; SMILES OC1=C(CCCCCCCCCCCCC(C)CC)C=C(OC/C=C(CCCC(CC/C=C(C)/C)C)\C)C=C1OC; structure evidence: NMR [doi:10.1002/cbic.201000628]
- 6-isoheptadecyl-4-O-dihydrofarnesyl-2-methoxyhydroquinone: C38H66O3, 570.5012 Da; class Alkylresorcinol/phloroglucinol polyketide, Sesquiterpenoid; SMILES OC1=C(CCCCCCCCCCCCCC(C)C)C=C(OC/C=C(CCCC(CC/C=C(C)/C)C)\C)C=C1OC; structure evidence: NMR [doi:10.1002/cbic.201000628]

Enzyme order: agqA -> agqB -> agqC -> agqD => 6-alkyl-4-O-dihydrogeranyl-2-methoxyhydroquinone (OC1=C(CCCCCCCCCCCCC(C)CC)C=C(OCCC(CC/C=C(C)/C)C)C=C1OC), a major product isolated from the native producer [doi:10.1002/cbic.201000628]

Genes, in cluster order
- AMIS_77550 (BAL92975.1): hypothetical protein
- agqA (AMIS_77560, BAL92976.1): long-chain alkylresorcinol synthase. predicted role: biosynthetic; domains Chal_sti_synt_N, Chal_sti_synt_C
- agqB (AMIS_77570, BAL92977.1): alkylresorcinol hydroxylase. predicted role: biosynthetic, additional; domains Acyl-CoA_dh_N, Acyl-CoA_dh_M, Acyl-CoA_dh_1
- agqC (AMIS_77580, BAL92978.1): 3-alkyl-2-hydroxyresorcinol methyltransferase. predicted role: biosynthetic, additional
- agqD (AMIS_77590, BAL92979.1): 6-alkyl-2-methoxyhydroquinones prenyltransferase. predicted role: biosynthetic, additional; domains ubiA
- AMIS_77600 (BAL92980.1): hypothetical protein
- AMIS_77610 (BAL92981.1): putative DNA repair protein

References: PMID 21264995, doi:10.1002/cbic.201000628